Other reactions (part 2 of 10)

ModelSEED model template for Gram-negative bacteria, version 7. Each reaction is followed by the functional roles that bring it into a model.

N-Hydroxy-4-acetylaminobiphenyl <=> N-Acetoxy-4-aminobiphenyl (rxn02978; conditional)
NADP + Phosphate + L-Glutamate1-semialdehyde <=> NADPH + L-Glutamyl 1-phosphate (rxn02990; gapfilling)
H2O + NADP + Methyl yellow <=> NADPH + H+ + 4-(Dimethylamino)phenylazoxybenzene (rxn02995; conditional)
NAD + trans-4-Hydroxycyclohexanecarboxylate <=> NADH + H+ + 4-Oxocyclohexanecarboxylate (rxn02999; conditional)
H2O + S-Methyl-3-phospho-1-thio-D-glycerate => Phosphate + H+ + S-Methyl-1-thio-D-glycerate (rxn03002; conditional)
NAD + Androstan-3alpha,17beta-diol <=> NADH + H+ + Androstanolone (rxn03008; conditional)
NAD + Thiomorpholine 3-carboxylate <=> NADH + H+ + 3,4-Dehydrothiomorpholine-3-carboxylate (rxn03014; conditional)
NADP + Thiomorpholine 3-carboxylate <=> NADPH + H+ + 3,4-Dehydrothiomorpholine-3-carboxylate (rxn03015; conditional)
NADP + 5alpha-Androstan-3beta,17beta-diol <=> NADPH + H+ + Androstanolone (rxn03017; conditional)
3,5-Dichloro-2,5-dihydro-2-oxofuran-5-acetate <=> H+ + 2,4-Dichloro-cis,cis-muconate (rxn03018; conditional)
PPi + 2,4-Dioxotetrahydropyrimidine D-ribonucleotide <=> PRPP + 2,4-Dioxotetrahydropyrimidine (rxn03019; conditional)
H2O + L-Mimosine <=> L-Serine + 3-Hydroxy-4H-pyrid-4-one (rxn03022; conditional)
UDP-glucose + Sarsasapogenin <=> UDP + (25S)-5beta-Spirostan-3beta-ol 3-O-beta-D-glucoside (rxn03029; conditional)
p-Nitrophenyl-3-ketovalidamine <=> H+ + p-Nitroaniline + 5D-(5/6)-5-C-(Hydroxymethyl)-2,6-dihydroxy-2-cyclohexen-1-one (rxn03032; conditional)
NADP + Benzyl (2R,3S)-2-methyl-3-hydroxybutanoate <=> NADPH + H+ + Benzyl 2-methyl-3-oxobutanoate (rxn03033; conditional)
H2O + Glycoprotein N-acetyl-D-glucosaminyl-phospho-D-mannose <=> N-Acetyl-D-glucosamine + Glycoprotein phospho-D-mannose (rxn03036; conditional)
NADP + Diethyl (2R,3R)-2-methyl-3-hydroxysuccinate <=> NADPH + H+ + Diethyl oxalpropionate (rxn03045; conditional)
ATP + Guanidinoethyl methyl phosphate => ADP + H+ + N'-Phosphoguanidinoethyl methyl phosphate (rxn03046; conditional)
S-Adenosyl-L-methionine + 3,3',4',5,7,8-Hexahydroxyflavone <=> S-Adenosyl-homocysteine + 3,3',4',5,7-Pentahydroxy-8-methoxyflavone (rxn03049; conditional)
4-Carboxy-4-hydroxy-2-oxoadipate <=> H2O + 4-Carboxy-2-hydroxy-cis,cis-muconate (rxn03050; conditional)
NAD + (+/-)-6-Hydroxy-3-oxo-alpha-ionol <=> NADH + H+ + (+/-)-6-Hydroxy-3-oxo-alpha-ionone (rxn03053; gapfilling)
Parapyruvate <=> H2O + 4-Carboxy-2-oxo-4-pentanoate (rxn03054; gapfilling)
S-Adenosyl-L-methionine + N-Benzoyl-4-hydroxyanthranilate <=> S-Adenosyl-homocysteine + H+ + N-Benzoyl-4-O-methoxyanthranilate (rxn03058; conditional)
S-Adenosyl-L-methionine + Nalpha,Nalpha-Dimethyl-L-histidine <=> S-Adenosyl-homocysteine + H+ + Hercynine (rxn03065; conditional)
UDP-N-acetylglucosamine + Estradiol-17alpha 3-D-glucuronoside <=> UDP + 17alpha-(N-Acetyl-D-glucosaminyl)-estradiol 3-D-glucuronoside (rxn03076; conditional)
H2O + NADP + 4-Carboxy-2-hydroxymuconate semialdehyde <=> NADPH + 2 H+ + 4-Carboxy-2-hydroxy-cis,cis-muconate (rxn03078; conditional)
S-Adenosyl-L-methionine + 2-(3-Carboxy-3-aminopropyl)-L-histidine <=> S-Adenosyl-homocysteine + H+ + 2-[3-Carboxy-3-(methylammonio)propyl]-L-histidine (rxn03091; conditional)
H2O + Glycodeoxycholate <=> Glycine + Deoxycholate (rxn03094; conditional)
H2O + Taurodeoxycholate <=> Taurine + Deoxycholate (rxn03095; conditional)
H2O + 4-Carboxy-2-hydroxymuconate semialdehyde <=> Formate + H+ + 4-Carboxy-2-oxo-4-pentanoate (rxn03096; gapfilling)
H2O + 5-(4-Acetoxybut-1-ynyl)-2,2'-bithiophene <=> Acetate + H+ + 5-(4-Hydroxybut-1-ynyl)-2,2'-bithiophene (rxn03098; conditional)
H2O + 1-Alkenylglycerophosphocholine <=> H+ + Glycerophosphocholine + Alkenate (rxn03102; gapfilling)
NADH + O2 + H+ + 4,4-Dimethyl-5alpha-cholest-7-en-3beta-ol => H2O + NAD + 4beta-Hydroxymethyl-4alpha-methyl-5alpha-cholest-7-en-3beta-ol (rxn03104; conditional)
S-Adenosyl-L-methionine + 3',4',5,6-Tetrahydroxy-3,7-dimethoxyflavone <=> S-Adenosyl-homocysteine + H+ + 3',4',5-Trihydroxy-3,6,7-trimethoxyflavone (rxn03105; conditional)
H2O + 3-D-Glucuronosyl-N2,6-disulfo-beta-D-glucosamine <=> Glucuronate + N2,6-Disulfo-D-glucosamine (rxn03110; conditional)
H2O + 5-(3,4-Diacetoxybut-1-ynyl)-2,2'-bithiophene <=> Acetate + H+ + 5-(3-Hydroxy-4-acetoxybut-1-ynyl)-2,2'-bithiophene (rxn03119; conditional)
H2O + D-Galactosyl-3-(N-acetyl-beta-D-galactosaminyl)-L-serine <=> L-Serine + D-Galactosyl-3-N-acetyl-beta-D-galactosamine (rxn03121; conditional)
CMP-N-acetylneuraminate + N-Acetyllactosamine <=> CMP + H+ + alpha-N-Acetylneuraminyl-2,6-beta-D-galactosyl-1,4-N-acetyl-beta-D- glucosamine (rxn03124; conditional)
(E)-2-(2-Furyl)-3-(5-nitro-2-furyl)acrylamide <=> (Z)-2-(2-Furyl)-3-(5-nitro-2-furyl)acrylamide (rxn03125; conditional)
NADP + Alprostadil <=> NADPH + H+ + (13E)-11alpha-Hydroxy-9,15-dioxoprost-13-enoate (rxn03131; conditional)
PGA1 <=> Prostaglandin C1 (rxn03138; conditional)
UDP-glucose + Nuatigenin <=> UDP + (20S,22S,25S)-22,25-Epoxyfurost-5-ene-3beta,26-diol 3-O-beta-D-glucoside (rxn03143; conditional)
UDP-glucose + DIMBOA <=> UDP + DIMBOA glucoside (rxn03144; conditional)
O2 + 5-Amino-4-chloro-2-(2,3-dihydroxyphenyl)-3(2H)-pyridazinone => 2 H+ + 5-Amino-4-chloro-2-(2-hydroxymuconoyl)-3(2H)-pyridazinone (rxn03157; conditional)
H2O + Methyl (2E,6E)-(10R,11S)-10,11-epoxy-3,7,11-trimethyltrideca-2,6-dienoate <=> H+ + Methanol + (2E,6E)-10,11-Epoxy-3,7,11-trimethyltridecadienoic acid (rxn03160; conditional)
H2O + Hepoxilin A3 <=> Trioxilin A3 (rxn03161; conditional)
UDP-N-acetylglucosamine + 1,3-alpha-D-Mannosyl-1,2-alpha-D-mannosyl-1,2-alpha-D-mannosyl-D- mannose <=> UDP + 1,3-alpha-D-Mannosyl-(1,2-N-acetyl-alpha-D-glucosaminyl)-1,2-alpha- D-mannosyl-1,2-alpha-D-mannosyl-D-mannose (rxn03166; conditional)
NADP + (+/-)-Dihydrobunolol <=> NADPH + H+ + (+/-)-Bunolol (rxn03169; conditional)
UDP-N-acetylglucosamine + beta-D-Galactosyl-1,3-(N-acetyl-D-glucosaminyl-1,6)-N-acetyl-D- galactosaminyl-R <=> UDP + N-Acetyl-beta-D-glucosaminyl-1,3-beta-D-galactosyl-1,3-(N-acetyl- beta-D-glucosaminyl-1,6)-N-acetyl-D-galactosaminyl-R (rxn03171; gapfilling)
UDP-N-acetylglucosamine + alpha-D-Mannosyl-1,6-(N-acetyl-beta-D-glucosaminyl-1,2-alpha-D- mannosyl-1,3)-beta-D-mannosyl-R <=> UDP + N-Acetyl-beta-D-glucosaminyl-1,2-alpha-D-mannosyl-1,6-(N-acetyl- beta-D-glucosaminyl-1,2-alpha-D-mannosyl-1,3)-beta-D-mannosyl-R (rxn03178; conditional)
UDP-N-acetylglucosamine + 3-(2-[N-Acetyl-beta-D-glucosaminyl]-alpha-D-mannosyl)-beta-D- mannosyl-R <=> UDP + 3-(2,4-Bis[N-acetyl-beta-D-glucosaminyl]-alpha-D-mannosyl)-beta-D- mannosyl-R (rxn03186; conditional)
4alpha-Methylcholesta-8-en-3beta-ol <=> Methostenol (rxn03192; conditional)
NADPH + H+ + 4-Androsten-16alpha-ol-3,17-dione <=> NADP + 16alpha-Hydroxydehydroepiandrosterone (rxn03199; gapfilling)
S-Adenosyl-L-methionine + (R,S)-Tetrahydrobenzylisoquinoline <=> S-Adenosyl-homocysteine + H+ + N-Methyl-(R,S)-tetrahydrobenzylisoquinoline (rxn03226; conditional)
S-Adenosyl-L-methionine + Norlaudanosoline <=> S-Adenosyl-homocysteine + H+ + 6-O-Methylnorlaudanosoline (rxn03228; conditional)
S-Adenosyl-L-methionine + (S)-Tetrahydroprotoberberine <=> S-Adenosyl-homocysteine + cis-N-Methyl-(S)-7,8,13,14-tetrahydroprotoberberine (rxn03229; conditional)
1-Alkyl-2-arachidonyl-sn-glycero-3-phosphocholine + 1-Radyl-2-lyso-sn-glycero-3-phosphoethanolamine <=> 1-Alkyl-sn-glycero-3-phosphocholine + 1-Alkyl-2-arachidonyl-sn-glycero-3-phosphoethanolamine (rxn03230; conditional)
Phaseollidin hydrate <=> H2O + Phaseollidin (rxn03233; conditional)
NAD + 4-Androsten-11beta-ol-3,17-dione <=> NADH + H+ + Adrenosterone (rxn03255; gapfilling)
H2O + ATP + Selenomethionine => Phosphate + PPi + H+ + Se-Adenosylselenomethionine (rxn03264; conditional)
  requires: S-adenosylmethionine synthetase (EC 2.5.1.6)
NADP + GDP-L-rhamnose <=> NADPH + H+ + GDP-4-oxo-L-rhamnose (rxn03269; gapfilling)
  requires: dTDP-4-dehydrorhamnose reductase (EC 1.1.1.133)
4-Carboxy-4-hydroxy-2-oxoadipate <=> H2O + 4-Carboxy-2-oxo-3-hexenedioate (rxn03272; conditional)
NADPH + O2 + H+ + 5-Cholestene => H2O + NADP + 5,6beta-Epoxy-5beta-cholestane (rxn03277; conditional)
NAD + 5beta-Cholestane-3alpha,7alpha,26-triol <=> NADH + H+ + 3alpha,7alpha-Dihydroxy-5beta-cholestan-26-al (rxn03282; conditional)
Glycine + Chenodeoxyglycocholoyl-CoA => CoA + 2 H+ + Chenodeoxyglycocholate (rxn03298; gapfilling)
NAD + Tetrahydrocorticosterone <=> NADH + H+ + 5beta-Pregnane-3alpha,21-diol-11,20-dione (rxn03309; gapfilling)
NADPH + H+ + Cortodoxone <=> NADP + 17alpha,21-Dihydroxypregnenolone (rxn03319; gapfilling)
H2O + Phenylacetyl-CoA + Isopenicillin N => CoA + H+ + L-2-Aminoadipate + Penicillin G (rxn03325; conditional)
H2O + 2-Hydroxyhepta-2,4-dienedioate <=> 4-Hydroxy-2-ketopimelate (rxn03347; conditional)
4-(2-Amino-5-hydroxyphenyl)-2,4-dioxobutanoate <=> H2O + 6-Hydroxykynurenate (rxn03363; gapfilling)
CO2 + 5-(2'-Formylethyl)-4,6-dihydroxypicolinate <=> H+ + 5-(3'-Carboxy-3'-oxopropyl)-4,6-dihydroxypicolinate (rxn03367; gapfilling)
ATP + Adenylylselenate <=> ADP + H+ + 3'-Phosphoadenylylselenate (rxn03372; conditional)
NADPH + O2 + H+ + 2-Hexaprenylphenol => H2O + NADP + 2-Hexaprenyl-6-hydroxyphenol (rxn03388; conditional)
S-Adenosyl-L-methionine + Luteolin <=> S-Adenosyl-homocysteine + H+ + 3-Methoxyapigenin (rxn03410; conditional)
Retinene 2 <=> 11-cis-Dehydroretinal (rxn03416; gapfilling)
H+ + 4-Hydroxy-L-threonine => CO2 + 3-Aminopropane-1,2-diol (rxn03447; conditional)
H2O + CPD-19631 <=> Galactose + GA2 (rxn03462; conditional)
NAD + Galactitol 1-phosphate <=> NADH + L-Tagatose 6-phosphate (rxn03489; conditional)
O2 + 6-Chlorohydroxyquinol => 2 H+ + 2-Chloromaleylacetate (rxn03493; gapfilling)
NADH + O2 + H+ + Quinolin-4-ol => H2O + NAD + Quinoline-3,4-diol (rxn03494; conditional)
O2 + 2-Methylquinoline-3,4-diol => CO + N-Acetylanthranilate (rxn03495; conditional)
NADH + O2 + H+ + 2-Quinolone => NAD + 2,5,6-Trihydroxy-5,6-dihydroquinoline (rxn03497; conditional)
NADH + O2 + H+ + 2-Quinolone => H2O + NAD + Quinolin-2,8-diol (rxn03498; conditional)
S-Adenosyl-L-methionine + Norcoclaurine <=> S-Adenosyl-homocysteine + H+ + Coclaurine (rxn03500; conditional)
H+ + Carboxyphosphonoenolpyruvate => CO2 + (Hydroxyphosphinyl)pyruvate (rxn03501; conditional)
H2O + Lacto-N-tetraose <=> Lacto-N-biose + beta-D-Gal-(1->4)-D-Glc (rxn03502; conditional)
H2O + Phthalylamide <=> H+ + Phthalate + Substituted amine (rxn03503; conditional)
H2O + Methylenediurea <=> NH3 + N-(Carboxyaminomethyl)urea (rxn03506; conditional)
2 H+ + N-(Carboxyaminomethyl)urea => CO2 + N-(Aminomethyl)urea (rxn03507; conditional)
H+ + 2-Aryl-2-methylmalonate => CO2 + 2-Arylpropionate (rxn03509; conditional)
  requires: arylmalonate decarboxylase (EC 4.1.1.76)
16-alpha-Hydroxypregnenolone <=> H2O + 16,17-Didehydropregnenolone (rxn03510; conditional)
O2 + 2-Hydroxypropylphosphonate => H2O2 + Fosfomycin (rxn03518; gapfilling)
HCN + Thioglycol <=> H+ + Ethanol + Thiocyanate (rxn03524; gapfilling)
NADPH + O2 + H+ + Resorcin => H2O + NADP + Pyrogallol (rxn03564; gapfilling)
H2O + DNTP <=> H+ + H2S + Paraoxon (rxn03572; gapfilling)
H2O + 2-Hydroxy-5-methyl-cis,cis-muconic semialdehyde <=> Formate + H+ + 2-Oxohex-trans-4-enoate (rxn03608; conditional)
NAD + cis-1,2-Dihydroxy-1,2-dihydrodibenzothiophene <=> NADH + H+ + 1,2-Dihydroxydibenzothiophene (rxn03621; conditional)
NAD + 5,6-Dihydroxy-3-methyl-2-oxo-1,2,5,6-tetrahydroquinoline <=> NADH + H+ + 5,6-Dihydroxy-3-methyl-2-oxo-1,2-dihydroquinoline (rxn03623; conditional)
NAD + (1S,3R,4S)-3,4-Dihydroxycyclohexane-1-carboxylate <=> NADH + H+ + (1S,4S)-4-Hydroxy-3-oxocyclohexane-1-carboxylate (rxn03626; conditional)
O2 + 8'-apo-beta-Carotenol => 14'-apo-beta-Carotenal + 2-Methyl-6-oxohepta-2,4-dienal (rxn03629; gapfilling)
H2O + O2 + N-Methylputrescine => NH3 + H2O2 + 4-Methylaminobutanal (rxn03639; conditional)
Methylmalonyl-CoA => CO2 + Propionyl-CoA (rxn03674; conditional)
O2 + 2 2,4,5-Trichlorophenoxyacetic acid => 2 Glyoxalate + 2 2,4,5-Trichlorophenol (rxn03718; gapfilling)
O2 + 2 Ethylenzene => 2 1-Phenylethanol (rxn03725; gapfilling)
H2O + 12-Dehydrotetracycline <=> H+ + Oxytetracycline (rxn03759; gapfilling)
H2O + NADP + 4-Hydroxy-6-methylpretetramide <=> NADPH + 2 H+ + 4-Dedimethylamino-4-oxo-anhydrotetracycline (rxn03760; gapfilling)
dTDP-4-oxo-2,6-dideoxy-alpha-D-glucose <=> dTDP-4-oxo-2,6-dideoxy-L-glucose (rxn03816; conditional)
CO2 + Styrene <=> 3-Isochromanone (rxn03828; gapfilling)
NH3 + Chorismate <=> H2O + ADC (rxn03840; gapfilling)
H2O + 6-Oxo-2-hydroxycyclohexane-1-carboxyl-CoA <=> H+ + 3-Hydroxypimelyl-CoA (rxn03872; conditional)
H2O + 6-Hydroxycyclohex-1-enecarbonyl-CoA <=> 2,6-Dihydroxycyclohexane-1-carboxyl-CoA (rxn03881; conditional)
Isopentenyldiphosphate + Farnesylfarnesylgeraniol => PPi + H+ + all-trans-Heptaprenyl diphosphate + (-)-beta-Phellandrene (rxn03890; gapfilling)
H2O + DKDI => H+ + DKH (rxn03931; conditional)
  requires: Epi-inositol hydrolase (EC 3.7.1.-)
H2O + 3'-Keto-3'-deoxy-ATP => PPi + H+ + 3'-Keto-3'-deoxy-AMP (rxn03939; gapfilling)
NAD + Sulcatol <=> NADH + H+ + Sulcatone (rxn03948; conditional)
NADP + 1,5-Anhydroglucitol <=> NADPH + H+ + 1,5-Anhydro-D-fructose (rxn03952; conditional)
NAD + 2-(R)-Hydroxypropyl-CoM <=> NADH + H+ + 2-Oxopropyl-CoM (rxn03959; conditional)
NAD + 2-(S)-Hydroxypropyl-CoM <=> NADH + H+ + 2-Oxopropyl-CoM (rxn03960; conditional)
NADP + Lophenol <=> NADPH + H+ + 4alpha-Methyl-5alpha-cholest-7-en-3-one (rxn03961; conditional)
NADP + (S)-3-Sulfolactate <=> NADPH + H+ + 3-Sulfopyruvate (rxn03964; conditional)
O2 + D-Mannitol => H2O2 + D-Mannose (rxn03968; conditional)
NADP + CoA + GSH <=> NADPH + CoA-glutathione (rxn03980; conditional)
NAD + 2 Mycothiol <=> NADH + H+ + Mycothione (rxn03981; conditional)
NADP + 2 Mycothiol <=> NADPH + H+ + Mycothione (rxn03982; conditional)
O2 + 3-Hydroxy-1H-quinolin-4-one => CO + Formylanthranilate (rxn03985; gapfilling)
O2 + 3-Hydroxy-2-methyl-1H-quinolin-4-one => CO + N-Acetylanthranilate (rxn03986; gapfilling)
NADPH + O2 + H+ + 4,4-Dimethyl-5alpha-cholest-7-en-3beta-ol => H2O + NADP + 4beta-Hydroxymethyl-4alpha-methyl-5alpha-cholest-7-en-3beta-ol (rxn04001; conditional)
H2O + NAD + Phosphonate => NADH + Phosphate + 2 H+ (rxn04004; conditional)
S-Adenosyl-L-methionine + 2,4,6-Trichlorophenol <=> S-Adenosyl-homocysteine + 2,4.6-Trichloroanisole (rxn04008; conditional)
S-Adenosyl-L-methionine + 3'-Demethylstaurosporine <=> S-Adenosyl-homocysteine + H+ + Staurosporine (rxn04010; conditional)
L-threo-3-Hydroxyaspartate <=> NH3 + Oxaloacetate (rxn04011; conditional)
  requires: L-threo-3-hydroxyaspartate ammonia-lyase (EC 4.3.1.16)
S-Adenosyl-L-methionine + Cycloartenol <=> S-Adenosyl-homocysteine + H+ + (24R)-24-Methylcycloarta-25-en-3-beta-ol (rxn04013; conditional)
2-(R)-Hydroxypropyl-CoM <=> CoM + (R)-1,2-Epoxypropane (rxn04014; conditional)
2-(S)-Hydroxypropyl-CoM <=> CoM + (S)-1,2-Epoxypropane (rxn04015; conditional)
S-Adenosyl-L-methionine + trans-Aconitate <=> S-Adenosyl-homocysteine + (E)-2-(Methoxycarbonylmethyl)butenedioate (rxn04017; conditional)
H2O + 2 H+ + Thiocyanate <=> NH3 + Carbonyl sulfide (rxn04031; conditional)
H2O + S-Adenosyl-L-methionine + Cobalt-precorrin 5 <=> S-Adenosyl-homocysteine + H+ + Acetaldehyde + Cobalt-precorrin 6 (rxn04049; conditional)
2 S-Adenosyl-L-methionine + Cobalt-precorrin 6B => CO2 + 2 S-Adenosyl-homocysteine + H+ + Cobalt-precorrin 8 (rxn04051; conditional)
O2 + Inosine => H2O + H+ + 9-Riburonosylhypoxanthine (rxn04054; conditional)
NADP + 2-Dehydro-D-gluconate <=> NADPH + H+ + 2,5-diketo-D-gluconate (rxn04056; conditional)
  requires: 2,5-didehydrogluconate reductase (2-dehydro-D-gluconate-forming) (EC 1.1.1.274) OR 2,5-didehydrogluconate reductase (EC 1.1.1.274)
H2O + O2 + N-Ethylglycine => H2O2 + Glyoxalate + Ethylamine (rxn04094; conditional)
UDP-glucose + Undecaprenyl diphospho N-acetyl-glucosamine <=> UDP + beta-D-Glucosyl-1,4-N-acetyl-D-glucosaminyldiphosphoundecaprenol (rxn04130; conditional)
UDP-glucose + Indoxyl <=> UDP + Indican (rxn04131; conditional)
H2O + 5-Hydroxyisourate => CO2 + H+ + (R)-Allantoin (rxn04132; spontaneous)
H2O + 5-Hydroxyisourate => CO2 + H+ + Allantoin (rxn04133; spontaneous)
NADP + 3beta-Hydroxy-5beta-pregnane-20-one <=> NADPH + H+ + 5beta-Pregnane-3,20-dione (rxn04141; conditional)
Copalyl diphosphate => PPi + H+ + Pimaradiene (rxn04173; conditional)
2 S-Adenosyl-L-methionine + dTDP-3-amino-3,4,6-trideoxy-D-glucose <=> 2 S-Adenosyl-homocysteine + 2 H+ + dTDP-D-desosamine (rxn04289; gapfilling)
O2 + beta-Amyrin => Soyasapogenol B (rxn04362; gapfilling)
Eicosapentaenoic acid <=> (5Z,7E,9E,14Z,17Z)-Eicosapentaenoate (rxn04363; conditional)
H+ + Ethylene + Mirtillin <=> Enin (rxn04405; gapfilling)
Naringenin <=> H2O + Daidzein (rxn04407; gapfilling)
NADPH + H+ + Dehydroferreirin <=> NADP + Ferreirin (rxn04418; conditional)
Chorismate <=> Pyruvate + SALC (rxn04455; gapfilling)
H+ + 2-Decarboxytetrangomycin => CO2 + Tetrangomycin (rxn04484; gapfilling)
100-1 + dTDP-beta-D-olivose <=> dTDP + Urdamycin B (rxn04495; gapfilling)
104-2 + dTDP-beta-D-olivose + dTDP-beta-L-rhodinose <=> 2 dTDP + 124-1 (rxn04497; gapfilling)
Urdamycinone F + dTDP-beta-D-olivose + 2 dTDP-beta-L-rhodinose <=> 3 dTDP + Urdamycin F (rxn04499; gapfilling)
Urdamycin G + dTDP-beta-D-olivose <=> dTDP + Urdamycin A (rxn04503; gapfilling)
2 H+ + Tetracenomycin F2 <=> CO + Tetracenomycin M (rxn04537; gapfilling)
H+ + Tetracenomycin F1 => CO2 + Decarboxytetracenomycin F1 (rxn04539; gapfilling)
H+ + Tetracenomycin D3 => CO2 + Tetracenomycin D1 (rxn04542; gapfilling)
H+ + Tetracenomycin B3 => CO2 + Tetracenomycin B1 (rxn04543; gapfilling)
Premithramycinone + dTDP-beta-D-olivose <=> dTDP + Premithramycin A1 (rxn04548; gapfilling)
S-Adenosyl-L-methionine + dTDP-rhamnose <=> S-Adenosyl-homocysteine + H+ + dTDP-5-dimethyl-L-lyxose (rxn04577; gapfilling)
ATP + 3-Dimethylallyl-4-hydroxybenzoate + 3-Amino-4,7-dihydroxy-8-methylcoumarin => PPi + AMP + H+ + Novobiocic acid (rxn04585; gapfilling)
H+ + 3-Dimethylallyl-4-hydroxybenzoate + 3-Amino-4,7-dihydroxy-8-chlorocoumarin <=> H2O + Chlorobiocic acid (rxn04591; gapfilling)
2 NADPH + O2 + 2 H+ + Apigenin => H2O + 2 NADP + 2-Hydroxy-2,3-dihydrogenistein (rxn04607; conditional)
UDP-glucose + Quercetin <=> UDP + Quercimeritrin (rxn04625; conditional)
Malonyl-CoA + Cosmetin => CoA + Apigenin 7-(6''-malonylglucoside) (rxn04636; conditional)
H2O + 2-Chloro-3-oxoadipate <=> Succinate + H+ + Chloroacetic acid (rxn04670; gapfilling)
CO2 + Tetralin <=> H+ + 5,6,7,8-Tetrahydro-2-naphthoic acid (rxn04710; gapfilling)
Neurosporene <=> alpha-Zeacarotene (rxn04769; conditional)
gamma-Carotene <=> alpha-Carotene (rxn04774; gapfilling)
ATP + Lombricine => ADP + H+ + N-Phospholombricine (rxn04785; conditional)
GDP-4-dehydro-D-rhamnose <=> GDP-4-keto-6-L-deoxygalactose (rxn04865; conditional)
H2O + 2-(S-Glutathionyl)acetyl chloride <=> 2 H+ + Cl- + 2-S-Glutathionyl acetate (rxn04900; gapfilling)
NAD + D-Mannitol <=> NADH + H+ + D-Mannose (rxn04933; conditional)
NADP + 3beta-Hydroxy-5alpha-pregnane-20-one <=> NADPH + H+ + 5alpha-Pregnane-3,20-dione (rxn04936; conditional)
NADP + Lactaldehyde <=> NADPH + H+ + 2-Oxopropanal (rxn04937; conditional)
NAD + 2'-Deoxymugineic acid <=> NADH + H+ + 3''-Deamino-3''-oxonicotianamine (rxn04939; conditional)
NADP + 2'-Deoxymugineic acid <=> NADPH + H+ + 3''-Deamino-3''-oxonicotianamine (rxn04940; conditional)
NAD + L-Iditol <=> NADH + H+ + L-Sorbose (rxn04943; conditional)
NAD + L-Hydroxyproline <=> NADH + H+ + 4-Oxoproline (rxn04944; conditional)
O2 + L-2-Hydroxyphytanate => H2O2 + 2-Oxophytanate (rxn04949; conditional)
O2 + Xylitol => H2O2 + Xylose (rxn04950; conditional)
H2O + NAD + Fluoroacetaldehyde <=> NADH + 2 H+ + HFA (rxn04951; conditional)
NADH + O2 + H+ => NAD + H2O2 (rxn04957; conditional)
NADPH + O2 + H+ => NADP + H2O2 (rxn04958; conditional)
NH3 + Hydroxylamine <=> H2O + Hydrazine (rxn04959; conditional)
NADP + 2 CoA + H+ <=> NADPH + CoA-disulfide (rxn04960; conditional)
O2 + Acetylacetone => Acetate + H+ + 2-Oxopropanal (rxn04964; conditional)
NADPH + O2 + H+ + (E)-Cinnamate => H2O + NADP + 2-Coumarate (rxn04970; gapfilling)
NADPH + O2 + H+ + 2,3,5,6-Tetrachlorophenol => H2O + NADP + Tetrachlorohydroquinone (rxn04972; conditional)
NADPH + O2 + H+ + Liquiritigenin => H2O + NADP + Licodione (rxn04977; conditional)
NADPH + O2 + H+ + Phenylacetone => H2O + NADP + benzylacetate (rxn04980; conditional)
NADPH + O2 + H+ + 5beta-Cholestane-3alpha,7alpha-diol => H2O + NADP + 3alpha,7alpha,12alpha-Trihydroxycoprostane (rxn04983; conditional)
NADPH + O2 + H+ + Taurochenodeoxycholate => H2O + NADP + Taurohyocholate (rxn04984; conditional)
O2 + Isosalipurpol => H2O + Aureusidin (rxn05000; conditional)
O2 + 2 Eriodictyol chalcone => 2 H2O + 2 Aureusidin (rxn05001; conditional)
S-Adenosyl-L-methionine + Isoliquiritigenin <=> S-Adenosyl-homocysteine + H+ + 2'-O-Methylisoliquiritigenin (rxn05009; conditional)
2 alpha,alpha'-Trehalose 6-mycolate <=> TRHL + alpha,alpha'-Trehalose 6,6'-bismycolate (rxn05015; conditional)
Phosphate + 2-alpha-D-Glucosyl-D-glucose <=> D-Glucose + beta-D-Glucose 1-phosphate (rxn05025; conditional)
H2O + Deoxycholoyl-CoA => CoA + 2 H+ + Deoxycholate (rxn05048; conditional)
H2O + 5'-Ribonucleotide => Phosphate + H+ + Ribonucleoside (rxn05050; conditional)
H2O + N8-Acetylspermidine <=> Acetate + Spermidine (rxn05052; conditional)
H2O + N-Acetylphenylethylamine <=> Acetate + Phenethylamine (rxn05053; conditional)
H2O + N-Benzylformamide <=> Formate + Benzylamine (rxn05055; conditional)
H2O + Cyanuric acid => CO2 + Biuret (rxn05057; conditional)
H2O + 2'-Hydroxybiphenyl-2-sulfinate <=> Sulfite + 2-Biphenylol (rxn05060; conditional)
H+ + D-Dopachrome => CO2 + DHI (rxn05062; conditional)
7alpha,12alpha-Dihydroxy-3-oxochol-4-enoate <=> H2O + 12alpha-Hydroxy-3-oxochola-4,6-dienoate (rxn05066; conditional)
alpha-Maltose <=> beta-Maltose (rxn05067; conditional)
NADH + 2 H+ + (S)-usnate <=> NAD + 2-Acetyl-6-(3-acetyl-2,4,6-trihydroxy-5-methylphenyl)-3-hydroxy-6- methyl-2,4-cyclohexadien-1-one (rxn05084; conditional)
3 O2 + 6-(2-Amino-2-carboxyethyl)-7,8-dioxo-7,8-dihydroquinoline-2,4- dicarboxylate => 2 H2O + 2 H2O2 + H+ + Pyrroloquinoline-quinone (rxn05086; gapfilling)
NAD + Tetrahydropteridine <=> NADH + H+ + Dihydropteridine (rxn05087; conditional)
NADP + Tetrahydropteridine <=> NADPH + H+ + Dihydropteridine (rxn05088; conditional)
H2O + O2 + Prenyl-L-cysteine => H2O2 + L-Cysteine + Prenal (rxn05089; conditional)
O2 + D-Tryptophan => N-Formyl-D-kynurenine (rxn05090; conditional)
NADPH + O2 + H+ + Isoflavone => H2O + NADP + 2'-Hydroxyisoflavone (rxn05099; conditional)
S-Adenosyl-L-methionine + 7-Hydroxyisoflavone <=> S-Adenosyl-homocysteine + H+ + 7-Methoxyisoflavone (rxn05102; conditional)
4-Aminobutanal <=> H2O + 1-Pyrroline (rxn05118; conditional)
H2O + 45 UDP-glucose + UDP-N-acetylglucosamine + 45 CDPglycerol + UDP-N-acetyl-D-mannosamine <=> 46 UDP + 45 CMP + 46 H+ + UMP + gtca3-45_BS (rxn05261; gapfilling)
ATP + 2-Inosose => ADP + 2 H+ + Glycerone-phosphate + 3-Oxopropanoate (rxn05743; gapfilling)
2-Methylcitrate <=> Methylisocitrate (rxn05745; gapfilling)
H2O + Dinucleotide <=> 2 Mononucleotide (rxn05763; conditional)
Glycine + Acyl-CoA => CoA + 2 H+ + N-Acylglycine (rxn05835; conditional)
ATP + H+ + RNA => PPi + AMP + RNA(circular) (rxn05841; conditional)
H2O + 3-Chloro-D-alanine <=> NH3 + Pyruvate + H+ + Cl- (rxn05922; conditional)
H2O + 4-Chlorobenzoate <=> H+ + Cl- + 4-Hydroxybenzoate (rxn05961; conditional)
H2O + Dolichyl beta-D-mannosyl phosphate <=> D-Mannose + Dolichyl phosphate (rxn05972; gapfilling)
(2R,3S)-2,3-Dimethylmalate <=> Pyruvate + Propionate (rxn05988; gapfilling)
NAD + Acyl-[acyl-carrier protein] <=> NADH + H+ + trans-2,3-Dehydroacyl-[acyl-carrier protein] (rxn05994; conditional)
NADP + Acyl-[acyl-carrier protein] <=> NADPH + H+ + trans-2,3-Dehydroacyl-[acyl-carrier protein] (rxn05995; conditional)
H2O + 3'-Phosphopolynucleotide => Phosphate + H+ + Polynucleotide (rxn06142; conditional)
H2O + 5'-Phosphopolynucleotide => Phosphate + H+ + Polynucleotide (rxn06143; conditional)
2 NADPH + 2 O2 + 2 H+ + Naringenin => 2 H2O + 2 NADP + Dihydrotricetin (rxn06166; conditional)
H2O + L-2-Amino-4-chloropent-4-enoate <=> NH3 + H+ + Cl- + Oxopent-4-enoate (rxn06188; conditional)
H2O + Protein glutamine <=> NH3 + Protein glutamate (rxn06194; conditional)
ATP + Protein histidine => ADP + H+ + Protein N-pros-phosphohistidine (rxn06197; conditional)
ATP + Protein histidine => ADP + H+ + Protein N-tele-phosphohistidine (rxn06198; conditional)
S-Adenosyl-L-methionine + Protein histidine <=> S-Adenosyl-homocysteine + H+ + Protein Ntau-methyl-L-histidine (rxn06199; conditional)
N-Acyl-D-glucosamine <=> N-Acyl-D-mannosamine (rxn06208; conditional)
UDP-N-acetylglucosamine + 1-Phosphatidyl-myo-inositol <=> UDP + N-Acetyl-D-glucosaminylphosphatidylinositol (rxn06209; conditional)
ATP + 2-Glyceride => ADP + 2-Acyl-sn-glycerol 3-phosphate (rxn06234; conditional)
Phosphate + N-Acylneuraminate 9-phosphate <=> H2O + Phosphoenolpyruvate + N-Acyl-D-mannosamine 6-phosphate (rxn06239; conditional)
UDP-N-acetylglucosamine + beta-D-Galactosyl-1,4-N-acetyl-D-glucosaminyl-R <=> UDP + N-Acetyl-beta-D-glucosaminyl-1,3-beta-D-galactosyl-1,4-N-acetyl-D- glucosaminyl-R (rxn06242; conditional)
UDP-N-acetylglucosamine + beta-D-Galactosyl-1,4-N-acetyl-D-glucosaminyl-R <=> UDP + N-Acetyl-beta-D-glucosaminyl-1,6-beta-D-galactosyl-1,4-N-acetyl-D- glucosaminyl-R (rxn06243; conditional)
NAD + Alditol <=> NADH + H+ + Aldose (rxn06252; conditional)
NADP + Alditol <=> NADPH + H+ + Aldose (rxn06253; conditional)
NADH + O2 + H+ + Alkene => H2O + NAD + Epoxide (rxn06255; conditional)
NAD + D-Aldose <=> NADH + H+ + Gluconolactone (rxn06263; conditional)
Rhodopsin <=> Bathorhodopsin (rxn06276; gapfilling)
H2O + NADP + (-)-Medicarpin <=> NADPH + H+ + Vestitone (rxn06278; conditional)
H2O + H+ + S-Alkyl-L-cysteine <=> NH3 + Pyruvate + Alkyl thiol (rxn06282; conditional)
DNA 4,6-diamino-5-formamidopyrimidine <=> H2O + DNA adenine (rxn06284; conditional)
ATP + Tropomyosin => ADP + O-Phosphotropomyosin (rxn06290; conditional)
H2O + Monoterpenyl diphosphate => PPi + H+ + Monoterpenol (rxn06295; conditional)
S-Adenosyl-L-methionine + Nocardicin E <=> H+ + 5-Methylthioadenosine + Isonocardicin A (rxn06304; conditional)
2 NADPH + 2 O2 + 2 H+ + Aromadendrin => 2 H2O + 2 NADP + Ampelopsin (rxn06317; conditional)
ADP + beta-L-Aldose 1-phosphate => Phosphate + H+ + ADP-aldose (rxn06322; conditional)
UDP-glucose + Polyprenyl phosphate <=> UDP + Polyprenylphosphate-glucose (rxn06338; conditional)
NADP + 11beta-Hydroxysteroid <=> NADPH + H+ + 11-Oxosteroid (rxn06341; conditional)
(R)-3-Hydroxyacyl-CoA <=> H2O + cis-2,3-Dehydroacyl-CoA (rxn06347; conditional)
UDP-xylose + Flavonol 3-O-D-glycoside <=> UDP + Flavonol 3-O-D-xylosylglycoside (rxn06353; conditional)
ATP + beta-Adrenergic receptor => ADP + Phospho-beta-adrenergic receptor (rxn06357; conditional)
S-Adenosyl-L-methionine + Phospholipid olefinic fatty acid <=> S-Adenosyl-homocysteine + H+ + Phospholipid methylene fatty acid (rxn06372; conditional)
S-Adenosyl-L-methionine + Phospholipid olefinic fatty acid <=> S-Adenosyl-homocysteine + H+ + Phospholipid cyclopropane fatty acid (rxn06373; conditional)
UDP-N-acetylglucosamine + N-Acetyl-D-galactosaminyl-R <=> UDP + N-Acetyl-beta-D-glucosaminyl-1,3-N-acetyl-D-galactosaminyl-R (rxn06396; conditional)
ATP + NH3 + Diphthine => ADP + Phosphate + H+ + Diphthamide (rxn06425; conditional)
UDP-glucose + Glycogenin <=> UDP + alpha-D-Glucosylglycogenin (rxn06453; conditional)
PPi + Nebularine <=> Phosphate + Purine mononucleotide (rxn06458; conditional)
H2O + 1,4-Lactone <=> H+ + 4-Hydroxyacid (rxn06461; conditional)
S-Adenosyl-L-methionine + Desmosterol <=> S-Adenosyl-homocysteine + H+ + 24-Methylenecholesterol (rxn06465; gapfilling)
H+ + Protoaphin aglucone <=> H2O + Xanthoaphin (rxn06468; conditional)
S-Adenosyl-L-methionine + m7G(5')pppAm <=> S-Adenosyl-homocysteine + H+ + m7G(5')pppm6Am (mRNA containing an N6,2'-O-dimethyladenosine cap) (rxn06484; conditional)
UDP-glucose + Anthocyanidin <=> UDP + Anthocyanidin-3-O-D-glucoside (rxn06487; conditional)
H2O + Deoxylimonate <=> H+ + Deoxylimononic acid D-ring-lactone (rxn06488; conditional)
H2O + Monoamide of a dicarboxylic acid <=> NH3 + Dicarboxylate (rxn06489; conditional)
ATP + 5'-Dephospho-DNA => ADP + 5'-Phospho-DNA (rxn06503; conditional)
CPD-8528 <=> Glyoxalate + Peptidyl amide (rxn06514; conditional)
S-Alkyl-L-cysteine S-oxide <=> Dehydroalanine + Alkyl sulfenate (rxn06517; conditional)
O2 + L-Ascorbate + Peptidylglycine => H2O + Dehydroascorbate + CPD-8528 (rxn06524; conditional)
NAD + Protein dithiol <=> NADH + H+ + Protein disulfide (rxn06525; conditional)
H2O + R-S-Glutathione <=> L-Glutamate + R-S-Alanylglycine (rxn06528; gapfilling)
S-Adenosyl-L-methionine + Histone-L-lysine <=> S-Adenosyl-homocysteine + H+ + Histone N6-methyl-L-lysine (rxn06537; conditional)
ATP + O-Alkylglycerone => ADP + O-Alkylglycerone phosphate (rxn06539; conditional)
GSH + [Glu(-Cys)]n-Gly <=> Glycine + [Glu(-Cys)]n+1-Gly (rxn06540; conditional)
H+ + Alkylamine + Protein glutamine <=> NH3 + Protein N5-alkylglutamine (rxn06546; conditional)
H2O + [Pyruvate kinase] phosphate => Phosphate + H+ + [Pyruvate kinase] (rxn06550; conditional)
D-Glutamine + D-Glutamyl-peptide <=> NH3 + 5-Glutamyl-D-glutamyl-peptide (rxn06555; gapfilling)
ATP + Myosin heavy chain => ADP + Myosin heavy-chain phosphate (rxn06560; conditional)
O2 + Peptide tryptophan => Peptide formylkynurenine (rxn06561; conditional)
UDP-glucose + (Glycerophosphate)n <=> UDP + alpha-D-Glucosylpoly(glycerol phosphate) (rxn06565; conditional)
H2O + 1-Alkyl-2-acetyl-sn-glycerol <=> Acetate + H+ + 1-Alkyl-sn-glycerol (rxn06567; conditional)
S-Adenosyl-L-methionine + Calmodulin L-lysine <=> S-Adenosyl-homocysteine + H+ + Calmodulin N6-methyl-L-lysine (rxn06570; conditional)
UDP-glucose + N6-Alkylaminopurine <=> UDP + N6-Alkylaminopurine-7-beta-D-glucoside (rxn06574; conditional)
H2O + S-(2-Hydroxyacyl)glutathione <=> GSH + 2-Hydroxy carboxylate (rxn06584; conditional)
ATP + CoA + alpha,omega-Dicarboxylic acid => PPi + AMP + omega-Carboxyacyl-CoA (rxn06607; conditional)
S-Adenosyl-L-methionine + Protein L-isoaspartate <=> S-Adenosyl-homocysteine + Protein L-isoaspartate methyl ester (rxn06614; conditional)
Protein asparagine + Oligosaccharide-PP-Dol <=> Dolichyl diphosphate + Glycoprotein with the oligosaccharide chain attached by N-glycosyl linkage to protein L-asparagine (rxn06620; conditional)
H+ + Lipoamide + 3MOP => CO2 + S-(2-Methylbutanoyl)-dihydrolipoamide-E (rxn06621; conditional)
H2O + O2 + H+ + Peptidyl-L-lysyl-peptide => NH3 + H2O2 + Peptidyl-allysyl-peptide (rxn06625; conditional)
ATP + Deoxynucleoside phosphate => ADP + Deoxynucleoside diphosphate (rxn06630; conditional)
Peptidylproline (omega=180) <=> Peptidylproline (omega=0) (rxn06633; conditional)
ATP + RNA 3'-terminal-phosphate => PPi + AMP + 2 H+ + RNA terminal-2',3'-cyclic-phosphate (rxn06634; conditional)
PPi + Microsomal-membrane protein <=> Phosphate + O-Phospho-microsomal-membrane protein (rxn06645; conditional)
Protein L-cysteine + DNA containing 6-O-methylguanine <=> Protein S-methyl-L-cysteine + DNA containing guanine (rxn06647; conditional)
H2O + alpha-N-Peptidyl-L-glutamine <=> NH3 + alpha-N-Peptidyl-L-glutamate (rxn06658; conditional)
2 H2O + 4 ATP + Citrate + 2 N6-Acetyl-N6-hydroxylysine => 4 ADP + 4 Phosphate + 4 H+ + Aerobactin (rxn06661; conditional)
H2O + H+ + 1-Alkyl-sn-glycero-3-phosphoethanolamine <=> Aminoethanol + 1-Alkyl-sn-glycero-3-phosphate (rxn06665; conditional)
ATP + [Isocitrate dehydrogenase (NADP+)] => ADP + [Isocitrate dehydrogenase (NADP+)] phosphate (rxn06680; conditional)
ATP + Low-density lipoprotein L-serine => ADP + Low-density lipoprotein O-phospho-L-serine (rxn06681; conditional)
UDP-N-acetylglucosamine + N-Acetyl-D-glucosaminyldiphosphodolichol <=> UDP + Chitobiosyldiphosphodolichol (rxn06709; conditional)
H2O + Protein alpha-D-glucosyl-1,2-beta-D-galactosyl-L-hydroxylysine <=> D-Glucose + Protein beta-D-galactosyl-L-hydroxylysine (rxn06713; conditional)
NADPH + O2 + H+ + MPTP => H2O + NADP + 1-Methyl-4-phenyl-1,2,3,6-tetrahydropyridine N-oxide (rxn06719; conditional)
UDP-N-acetylglucosamine + beta-D-Galactosyl-1,3-N-acetyl-D-galactosaminyl-R <=> UDP + beta-D-Galactosyl-1,3-(N-acetyl-beta-D-glucosaminyl-1,6)-N-acetyl-D- galactosaminyl-R (rxn06731; conditional)
CDP-abequose + D-Mannosyl-L-rhamnosyl-D-galactose-1-diphospholipid <=> CDP + D-Abequosyl-D-mannosyl-rhamnosyl-D-galactose-1-diphospholipid (rxn06733; conditional)
S-Adenosyl-L-methionine + Histone-arginine <=> S-Adenosyl-homocysteine + H+ + Histone-N(omega)-methylarginine (rxn06770; conditional)
S-Adenosyl-L-methionine + [Myelin basic protein]-arginine <=> S-Adenosyl-homocysteine + H+ + [Myelin basic protein]-N(omega)-methylarginine (rxn06771; conditional)
1-Radyl-2-lyso-sn-glycero-3-phosphoethanolamine + 1-Radyl-2-acyl-sn-glycero-3-phosphocholine <=> 1-Alkyl-sn-glycero-3-phosphocholine + 1-Alkyl-2-acylglycerophosphoethanolamine (rxn06772; conditional)
2-Acetyl-1-alkyl-sn-glycero-3-phosphocholine + 1-Radyl-2-acyl-sn-glycero-3-phospholipid <=> 1-Alkyl-sn-glycero-3-phosphocholine + 1-Radyl-2-acetyl-sn-glycero-3-phospholipid (rxn06773; conditional)
(2S)-2-Methylacyl-CoA <=> (2R)-2-Methylacyl-CoA (rxn06774; conditional)
UDP + TGDG <=> UDP-galactose + DGDG (rxn06849; gapfilling)
UDP + Gal-alpha1->3(Fuc-alpha1->2)Gal-beta1->3GlcNAc-beta1->3LacCer <=> UDP-galactose + Fuc-alpha1->2Gal-beta1->3GlcNAc-beta1->3Gal-beta1->4Glc-beta1-1'Cer (rxn06856; gapfilling)
UDP-glucose + 1,2-Diacyl-3-O-(alpha-D-glucopyranosyl)-sn-glycerol <=> UDP + Glcalpha1->2Glcalpha1->3acyl2Gro (rxn06869; conditional)